Phosphoramidate (cpd01551) in ModelSEED biochemistry

formula H3NO3P, charge -1, mass 95.0; SMILES NP(=O)([O-])O; InChIKey PTMHPRAIXMAOOB-UHFFFAOYSA-M

Synonyms: Amidophosphoric acid; Phosphoramidic acid; [P(NH2)O3](2-); amidophosphate; amidophosphoric acid; amidotrioxidophosphate(2-); phosphoramide; phosphoramidic acid

KEGG C02306; MetaCyc PHOSPHORAMIDATE; ChEBI 29920

Formed in:
- H2O + L-glutamine phosphate <=> L-Glutamate + Phosphoramidate (rxn44686)
Consumed in:
- Hexose + Phosphoramidate <=> NH3 + alpha-D-Hexose 1-phosphate (rxn02255, EC 2.7.1.62)
- D-Glucose + Phosphoramidate => NH3 + Glucose-1-phosphate (rxn12157, EC 2.7.1.62)
- D-Hexose + Phosphoramidate => NH3 + alpha-D-Hexose 1-phosphate (rxn14306)
- ADP + H+ + Phosphoramidate => ATP + NH3 (rxn14341, EC 2.7.3.8)
- beta-D-Glucose + Phosphoramidate => NH3 + Glucose-1-phosphate (rxn15740, EC 2.7.1.62)
- Phosphoramidate + alpha-D-Glucose => NH3 + Glucose-1-phosphate (rxn15741, EC 2.7.1.62)
- Phosphoramidate + Hexoses => NH3 + Alpha-Hexose-1-Phosphates (rxn17675, EC 2.7.1.62)
- Phosphoramidate + D-Hexoses => NH3 + Alpha-Hexose-1-Phosphates (rxn40725, EC 2.7.1.62)
- H+ + Phosphoramidate + D-hexose <=> NH3 + alpha-D-hexose 1-phosphate (rxn48656)